Possible Homo sapiens genes, matched automatically to the figure's text: PF4, TLR9, TLR7, TLR8, IL4, IFNG, CGAS, IL5, IL13, IRF7, IRF3, TNF

Caption: Various mechanisms of adverse immune activation by COVID-19 vaccines. The viral S protein, either as mRNA or recombinant, adenovector-DNA, is endocytosed through Toll-like receptors (TLR) present on antigen-presenting cells (APCs). These endosomes trigger intracellular signaling pathways that result in the activation of Interferon regulatory factor-7 (IRF-7) and nuclear factor k B (NFkB) networks. Activated IRF7 and NFkB upregulate the production of proinflammatory cytokines IL-6 and TNFα. Alternatively, the viral components can escape from the endosome and trigger the cGAS signaling pathway, which activates STING/IRF3 network that ultimately results in the upregulation of proinflammatory type I interferons (IFN) response. Finally, the viral nucleic acids are translated into peptides and presented by the APC to activate T cells through the T cell receptor (TcR). Activation of naïve T cells results in the production of cytokines. Exposure to IL-4 skews the naïve T cells to an anti-inflammatory, Th2-type T cells that produce IL-3, IL-5, and IL-9, all of which can activate mast cells to elicit an allergic/anaphylactic reaction. In contrast, exposure to IL-12 and IFNγ polarizes the naïve T cells into Th1-type cells, which contributes to the proinflammatory response. Apart from the viral-derived molecules, vaccine adjuvants, such as CpG, can be recognized by TLR on the APC, with further activation of the NFkB pathway, leading to the production of inflammatory response. The viral nucleic acids also form a complex with platelet factor-4 (PF4) produced by the blood platelets. This complex activates Ag-specific B cells to produce anti-DNA/PF4 complex IgG, which binds with the FCγRIIa receptor on the platelets and activates these cells to form aggregates, leading to vaccine-induced thrombotic thrombocytopenia (VITT). Thus, both APCs and platelets play divergent roles in mounting immune dysregulation upon exposure to viral antigens and/or adjuvants. Image created in Biorender
Paper: The Ambivalence of Post COVID-19 Vaccination Responses in Humans. Radha Gopalaswamy, et al. Biomolecules. 2024 Oct;14(10). PMC11506738, F4
Pathway figure: Various mechanisms of adverse immune activation by COVID-19 vaccines
